Curated chemical-gene interactions, Comparative Toxicogenomics Database
Organism: Homo sapiens

The compound results in decreased expression of mRNA:
- AURKA, BARD1, BIRC5, CCNA2, CCNE1, MYBL2 (PMID 28467792)

Effects on cell and tissue processes:
- the compound results in increased negative regulation of cell population proliferation, in Cell Line, Tumor (PMID 28467792)

Compound: Escitalopram (MeSH D000089983)
